tumor necrosis factor receptor superfamily member 4
KEGG ortholog K05142
Symbol: TNFRSF4, OX40, CD134

## Pathways
Cytokine-cytokine receptor interaction (map04060)

## Diseases
Combined immunodeficiency (H00093)

## Functional classification
KEGG Orthology (KO) > Brite Hierarchies > Protein families: signaling and cellular processes > Cytokine receptors
KEGG Orthology (KO) > Brite Hierarchies > Protein families: signaling and cellular processes > CD molecules
Cytokine receptors > Tumor necrosis factor receptors > TNF receptor superfamily
CD molecules > Proteins

## Genes in model organisms
Homo sapiens (human): TNFRSF4
Mus musculus (house mouse): Tnfrsf4
Rattus norvegicus (rat): Tnfrsf4

## Cross-references
GO: 0005031

## References
Latza U et al. The human OX40 homolog: cDNA structure, expression and chromosomal assignment of the ACT35 antigen. Eur J Immunol 24:677-83 (1994) PMID:7510240
Tang H et al. CD134 is a cellular receptor specific for human herpesvirus-6B entry. Proc Natl Acad Sci U S A 110:9096-9 (2013) doi:10.1073/pnas.1305187110
